MNXR203649: reaction in the MetaNetX namespace

Reaction: reduced [NADPH--hemoprotein reductase] + campesine D + O2 = oxidized [NADPH--hemoprotein reductase] + campesine G + 2 H2O
Not balanced or not checked.

The same reaction in each source database:
- Rhea 82843: campesine D + reduced [NADPH--hemoprotein reductase] + O2 = campesine G + oxidized [NADPH--hemoprotein reductase] + 2 H2O + H(+)
